MNXR174065: UDP-glucose:anthocyanidin/flavonol 3-O-glucosyltransferase

Reaction: UDP + ANTHOCYANIDIN-3-O-D-GLUCOSIDE = UDP-alpha-D-glucose + Anthocyanidins
Not balanced or not checked.
EC numbers: 2.4.1.115 (anthocyanidin 3-O-glucosyltransferase)

The same reaction in each source database:
- ModelSEED rxn17500 (UDP-glucose:anthocyanidin/flavonol 3-O-glucosyltransferase; 2.4.1.115-RXN.c; 3-GT; UDP-D-glucose:anthocyanidin 3-O-beta-D-glucosyltransferase; UDP-glucose:anthocyanidin 3-O-D-glucosyltransferase; UDP-glucose:cyanidin-3-O-glucosyltransferase; anthocyanidin 3-O-glucosyltransferase; uridine diphosphoglucose-anthocyanidin 3-O-glucosyltransferase): Anthocyanidins + UDP-GLUCOSE = UDP + H+ + ANTHOCYANIDIN-3-O-D-GLUCOSIDE
